Pathway figure: Production, migration, and mechanisms of action of irisin induced by physical exercise
Paper: In Silico Analyses Suggest That Exercise-Induced Irisin-Mediated Neuroprotection Supports Non-Pharmacological Preventive Strategies for Alzheimer’s Disease in Public Health. Moara Manias, et al. Int J Environ Res Public Health. 2026 Apr;23(4). PMC13115610, F1
Candidate Homo sapiens genes, from OCR of the figure and alias matching: BDNF, NTRK2, AKT1, FYN, SRC, STAT3, PTEN, CREB1

Caption: Schematic representation of the production, migration, and mechanisms of action of irisin induced by physical exercise. The network was constructed based on functional enrichment (DAVID), protein–protein interactions (SIGNOR 4.0), and the literature. Irisin, produced in skeletal muscle, is released into the circulation, crosses the blood–brain barrier, and reaches the brain, where it can interact with αV/β5 integrin receptors expressed on astrocytes. This interaction is associated with the activation of FAK/PTK2 and SRC, with subsequent activation of the PI3K/AKT pathway, related to cell survival and proliferation and neuronal plasticity; the PKA/CREB pathway, which increases BDNF expression and hippocampal cell proliferation; and the MAPK/ERK pathway, which causes blockade of Tau protein, responsible for the formation of neurofibrillary tangles characteristic of Alzheimer’s disease. Solid blue arrows indicate direct upregulated interactions; dashed blue arrows represent indirect interactions; red arrows with flat ends indicate downregulated. Created in Biorender. Moara Manias. (2026) https://BioRender.com
